ITGA6-ITGB4-SHC1-GRB2 complex

Organism: Homo sapiens

Subunits
Growth factor receptor-bound protein 2 (GRB2, UniProt P62993). Isoform GRB3-3 does not bind to phosphorylated epidermal growth factor receptor (EGFR) but inhibits EGF-induced transactivation of a RAS-responsive element. Isoform GRB3-3 acts as a dominant negative protein over GRB2 and by suppressing proliferative signals, may trigger active programmed cell death
Integrin alpha-6 (ITGA6, UniProt P23229). Integrin alpha-6/beta-1 is a receptor for laminin on platelets. Integrin alpha-6/beta-4 is a receptor for laminin in epithelial cells and it plays a critical structural role in the hemidesmosome.
Integrin beta-4 (ITGB4, UniProt P16144). Integrin alpha-6/beta-4 is a receptor for laminin. Plays a critical structural role in the hemidesmosome of epithelial cells. Is required for the regulation of keratinocyte polarity and motility.
SHC-transforming protein 1 (SHC1, UniProt P29353)